The camalexin biosynthetic pathway
CYP71B15 (PAD3) Catalyzes the Final Step in Camalexin Biosynthesis. Regina Schuhegger, et al. Plant Physiol. 2006 Aug;141(4):1248-1254. PMC1533948, Figure 1

The camalexin biosynthetic pathway. Cys-R, Cys or Cys derivative.
